Class: G protein-coupled receptor

Ligands:
Approved drug: talquetamab (antibody, binding; human; PMID 32040549)

Target: GPRC5D
Family: Class C Orphans
Genes: human GPRC5D; mouse Gprc5d; rat Gprc5d